Enzyme: CDK8 (cyclin dependent kinase 8)
Species: Homo sapiens
Database: iPTMnet

Substrates (phosphorylation sites) (6):
- CCNH (cyclin H): S304 (HPRD); S5 (HPRD); S304 (SIGNOR); S5 (SIGNOR); S304 (UniProt); S5 (UniProt); PMID 10993082
- E2F1 (E2F transcription factor 1): S375 (neXtProt); S375 (SIGNOR); PMID 22945643, 18794899
- POLR2A (RNA polymerase II subunit A): S1619 (neXtProt); PMID 20098423, 22117896
- SMAD1 (SMAD family member 1): S187 (SIGNOR); S195 (SIGNOR); S206 (SIGNOR); S214 (SIGNOR); PMID 19914161, 19914168
- STAT1 (signal transducer and activator of transcription 1): S727 (RLIMS-P); PMID 24069555
- SMAD3 (SMAD family member 3): S208 (SIGNOR); S213 (SIGNOR); T179 (SIGNOR); PMID 19914161, 19914168
